Reaction: a reduced two electron carrier (MNXM36) + Carboxylates (MNXM496984) = Aldehydes (MNXM491164) + Acceptor (MNXM8975) + H2O (WATER)
Not balanced or not checked.
Compounds:
- a reduced two electron carrier (MNXM36; metacycM:Donor-H2), H4*, charge 0, SMILES [H][*]([H])([H])[H]
- Carboxylates (MNXM496984; seedM:cpd26675), CHO2*, charge 0, SMILES [*]C(=O)O[H]
- Aldehydes (MNXM491164; seedM:cpd22319), CHO*, charge 0, SMILES [*]C([H])=O
- Acceptor (MNXM8975; keggC:C00028)
- H2O (WATER; mnx:WATER), H2O, charge 0, SMILES [H]O[H]

The same reaction in each source database:
- ModelSEED: H2O + Acceptor + Aldehydes = H+ + Carboxylates + Donor-H2

Names: aldehyde dehydrogenase (acceptor); 1.2.99.3-RXN.c; AORDd; Mop; aldehyde dehydrogenase (FAD-independent); aldehyde dehydrogenase (pyrroloquinoline-quinone); aldehyde oxidase; aldehyde oxidoreductase; aldehyde:(pyrroloquinoline-quinone) oxidoreductase; aldehyde:acceptor oxidoreductase (FAD-independent); 1.2.99.7-RXN.p; carboxylate reductase
EC numbers: 1.2.99.3 (Transferred entry: 1.2.5.2); 1.2.99.6 (carboxylate reductase); 1.2.99.7 (aldehyde dehydrogenase (FAD-independent))
Source identifiers: ModelSEED rxn17214, ModelSEED rxn17215
MetaNetX MNXR173960
